GTF2I: innate immunity interactions
Curated in InnateDB. Organism: Homo sapiens.

Fos physically interacts with GTF2I (physical interaction; Fos dna). electrophoretic mobility supershift assay, fibroblast, kidney, PMID 9584171; enzymatic study, fibroblast, PMID 9584171
GTF2I interacts with EED (physical association). anti bait coimmunoprecipitation, epithelial cell, prostate gland, PMID 24457600; affinity chromatography technology, PMID 24457600
GTF2I interacts with LGALS1 (physical association). pull down, epithelial cell, cervical cancer cell line, PMID 18662664; affinity chromatography technology, PMID 18662664
GTF2I interacts with LGALS3 (physical association). coimmunoprecipitation, epithelial cell, cervical cancer cell line, PMID 18662664; affinity chromatography technology, PMID 18662664
GTF2I interacts with SUZ12 (physical association). affinity chromatography technology, PMID 17970752; anti bait coimmunoprecipitation, epithelial cell, prostate gland, PMID 24457600; affinity chromatography technology, PMID 24457600
Lgals3 interacts with GTF2I (physical association). pull down, epithelial cell, cervical cancer cell line, PMID 18662664
RNF2 interacts with GTF2I (physical association). anti bait coimmunoprecipitation, epithelial cell, prostate gland, PMID 24457600; affinity chromatography technology, PMID 24457600
SRF physically interacts with GTF2I (physical interaction). gst pull down, fibroblast, kidney, PMID 9584171; pull down, PMID 9584171
STAT3 physically interacts with GTF2I (physical interaction). gst pull down, fibroblast, kidney, PMID 9584171; pull down, PMID 9584171
Stat1 physically interacts with GTF2I (physical interaction). gst pull down, fibroblast, kidney, PMID 9584171